CCT3: innate immunity interactions
Curated in InnateDB. Organism: Homo sapiens.

RNF2 (RING1B) physically associates with CCT3 (physical association). anti bait coimmunoprecipitation, epithelial cell, prostate gland, PMID 24457600